Organism: Homo sapiens
Source: Almen2009, classes

Members (3):
- CRB1, CRB2, CRB3

Category: CrumbsProtein;StructuralAndAdhesion